AMP biosynthesis via salvage pathway in Rickettsia canadensis (strain McKiel)

Class: Purine metabolism

Sub-pathway: AMP from ADP
Step 1 of 1: Adenylate kinase, gene adk (A1E_04265), UniProt A8EZJ5, EC 2.7.4.3
  AMP + ATP = 2 ADP [RHEA:12973]
  Location: Cytoplasm
  Evidence for the pathway: by sequence model
